Drug: Procaine (INN)
KEGG drug D08422
Also called: Solution of novocain (TN)

Properties:
  Formula: C13H20N2O2
  Exact mass: 236.1525
  Mol weight: 236.31

Efficacy:
  Anesthetic (local)

Targets:
  SCN1A
  SCN2A
  SCN3A
  SCN4A
  SCN5A
  SCN8A
  SCN9A
  SCN10A
  SCN11A

Pathways of the targets:
  Dopaminergic synapse (hsa04728)

Class:
  Neuropsychiatric agent
  DG02030  Anesthetics
  DG01675  Local anesthetic
  DG01674  Esterified local anesthetic

Classification:
  Anatomical Therapeutic Chemical (ATC) classification > C CARDIOVASCULAR SYSTEM > C05 VASOPROTECTIVES > C05A AGENTS FOR TREATMENT OF HEMORRHOIDS AND ANAL FISSURES FOR TOPICAL USE > C05AD Local anesthetics > C05AD05 Procaine
  Anatomical Therapeutic Chemical (ATC) classification > N NERVOUS SYSTEM > N01 ANESTHETICS > N01B ANESTHETICS, LOCAL > N01BA Esters of aminobenzoic acid > N01BA02 Procaine
  Anatomical Therapeutic Chemical (ATC) classification > S SENSORY ORGANS > S01 OPHTHALMOLOGICALS > S01H LOCAL ANESTHETICS > S01HA Local anesthetics > S01HA05 Procaine
  Risk category of Japanese OTC drugs > Second-class OTC drugs > Inorganic and organic chemicals > Procaine
  Drug groups > Neuropsychiatric agent > DG02030  Anesthetics > DG01675  Local anesthetic > DG01674  Esterified local anesthetic > DG00298  Procaine
  Target-based classification of drugs > Ion channels > Voltage-gated ion channels > Sodium channels > SCN1A
  Target-based classification of drugs > Ion channels > Voltage-gated ion channels > Sodium channels > SCN2A
  Target-based classification of drugs > Ion channels > Voltage-gated ion channels > Sodium channels > SCN3A
  Target-based classification of drugs > Ion channels > Voltage-gated ion channels > Sodium channels > SCN4A
  Target-based classification of drugs > Ion channels > Voltage-gated ion channels > Sodium channels > SCN5A
  Target-based classification of drugs > Ion channels > Voltage-gated ion channels > Sodium channels > SCN8A
  Target-based classification of drugs > Ion channels > Voltage-gated ion channels > Sodium channels > SCN9A
  Target-based classification of drugs > Ion channels > Voltage-gated ion channels > Sodium channels > SCN10A
  Target-based classification of drugs > Ion channels > Voltage-gated ion channels > Sodium channels > SCN11A

Comment:
  Ester-type
  Same as: C07375
  ATC code: C05AD05 N01BA02 S01HA05
  Chemical structure group: DG00298
  Product (DG00298): D00740<JP>

Cross-references:
  CAS: 59-46-1
  PubChem: 96025108
  LigandBox: D08422
  NIKKAJI: J4.603E
